Fluparoxan hydrochloride (USAN)
KEGG drug D04223
Also called: Fluparoxan hydrochloride hydrate

## Properties
* Formula: (C10H10FNO2. HCl)2. H2O
* Exact mass: 480.103
* Mol weight: 481.3178

## Efficacy
* Antidepressant

## Targets
* ADRA2

## Pathways of the targets
* Neuroactive ligand-receptor interaction (hsa04080)

## Interactions
* Drug interaction

## Class
* Cardiovascular agent
* DG01466  Adrenergic receptor antagonist
* DG01465  alpha-Adrenergic receptor antagonist
* DG01460  alpha2-Adrenergic receptor antagonist

## Classification
* Drug groups > Cardiovascular agent > DG01466  Adrenergic receptor antagonist > DG01465  alpha-Adrenergic receptor antagonist > DG01460  alpha2-Adrenergic receptor antagonist
* Target-based classification of drugs > G Protein-coupled receptors > Rhodopsin family > Adrenaline > ADRA2

## Cross-references
* CAS: 111793-41-0
* PubChem: 47206169
* LigandBox: D04223
